etomoxir
Mus musculus, Comparative Toxicogenomics Database, MeSH C054207

Etomoxir results in increased expression of protein:
- Ucp2, Ucp3 (PMID 16306367)

Interactions in context:
- PPARA affects the reaction [[pirinixic acid co-treated with etomoxir] results in increased expression of UCP3 protein] (PMID 16306367)
- PPARA protein affects the reaction [etomoxir results in increased expression of UCP3 protein] (PMID 16306367)
- etomoxir promotes the reaction [pirinixic acid results in increased expression of UCP2 protein] (PMID 16306367)
- [pirinixic acid co-treated with etomoxir] results in increased expression of UCP3 protein (PMID 16306367)

Effects on cell and tissue processes:
- etomoxir results in decreased fatty acid beta-oxidation, in Myocytes, Cardiac, Cells, Cultured (PMID 26670611)
